Reaction: S-adenosyl-3-(methylsulfanyl)propylamine:norspermine 3-aminopropyltransferase
KEGG reaction R11089

Equation
S-Adenosylmethioninamine + Norspermine <=> 5'-Methylthioadenosine + Caldopentamine + H+

Compounds
- H+ (C00080, H)
- 5'-Methylthioadenosine (C00170, C11H15N5O3S)
- S-Adenosylmethioninamine (C01137, C14H23N6O3S)
- Norspermine (C21004, C9H24N4)
- Caldopentamine (C21100, C12H31N5)

Substrate-product pairs
- 5'-Methylthioadenosine / S-Adenosylmethioninamine (RC00021)
- Norspermine / Caldopentamine (RC00053)

Enzymes
- caldopentamine synthase (EC 2.5.1.127)
